Protein: Ctnnd2 (catenin delta 2)
Organism: Mus musculus
Source: PhosphoSitePlus regulatory sites
Protein type: Actin-binding; Motility/polarity/chemotaxis
UniProt: O35927

Modified sites with a known effect (7):
- S300 phosphorylation: RGSSPKQsPSRLAKS | function: molecular association, regulation; intracellular localization | process: cytoskeletal reorganization | protein binding: PSD-95 (disrupted); GRIP1 (disrupted) | PMID 20573893
- S357 phosphorylation: IGTYATLsPTKRLVH | function: molecular association, regulation; intracellular localization | process: cytoskeletal reorganization | protein binding: PSD-95 (disrupted); GRIP1 (disrupted) | PMID 20573893
- T454 phosphorylation: TGTFRTStAPSSPGV | function: molecular association, regulation | process: cytoskeletal reorganization | protein binding: RGNEF (induced) | note: regulates dendrite formation in hippocampal neurons;  interaction with CTNND2 prevents RGNEF from interacting with and activating RhoA. | PMID 17993462
- Y1073 phosphorylation: ERDRQRPySSSRTPS | function: protein stabilization; molecular association, regulation | protein binding: GSK3B (disrupted) | note: increased ability of CTNND2 to enhance the nuclear distribution of B-catenin via E-cadherin | PMID 24412473
- T1078 phosphorylation: RPYSSSRtPSISPVR | function: protein degradation; ubiquitination | PMID 19706605
- Y1112 phosphorylation: LKERKTDyESAGNNA | function: protein stabilization; molecular association, regulation | protein binding: GSK3B (disrupted) | note: increased ability of CTNND2 to enhance the nuclear distribution of B-catenin via E-cadherin | PMID 24412473
- Y1176 phosphorylation: QEPSRKDyETYQPFP | function: protein stabilization; molecular association, regulation | process: cell cycle regulation; cell motility, altered | protein binding: GSK3B (disrupted) | PMID 18515860; 24412473
